teads, yap1, wwtr1, vgll4s, dnmt3s establishment of left/right asymmetry (D. rerio)
GO-CAM causal activity model. Organism: Danio rerio.

Activities:
1. activity of tead1a [PMID 31513014]
   is causally upstream of or within determination of heart left/right asymmetry [PMID 31513014]
2. activity of vgll4b [PMID 31513014]
   is causally upstream of or within determination of heart left/right asymmetry [PMID 31513014]
3. activity of wwtr1 [PMID 31513014]
   is causally upstream of or within determination of heart left/right asymmetry [PMID 31513014]
4. activity of tead3a [PMID 31513014]
   is causally upstream of or within determination of heart left/right asymmetry [PMID 31513014]
5. activity of vgll4l [PMID 31513014]
   is causally upstream of or within determination of heart left/right asymmetry [PMID 31513014]
6. activity of yap1 [PMID 31513014]
   is causally upstream of or within determination of heart left/right asymmetry [PMID 31513014]
7. activity of mbd3a [PMID 31513014]
   is causally upstream of or within determination of heart left/right asymmetry [PMID 31513014]
8. activity of mbd3b [PMID 31513014]
   is causally upstream of or within determination of heart left/right asymmetry [PMID 31513014]
9. activity of dnmt3bb.2 [PMID 31513014]
   is causally upstream of or within determination of heart left/right asymmetry [PMID 31513014]
10. activity of dnmt3bb.1 [PMID 31513014]
   is causally upstream of or within determination of heart left/right asymmetry [PMID 31513014]
11. activity of dnmt3ba [PMID 31513014]
   is causally upstream of or within determination of heart left/right asymmetry [PMID 31513014]
12. activity of tead1a [PMID 31513014]
   is causally upstream of or within Kupffer's vesicle development [PMID 31513014]
13. activity of tead1a [PMID 31513014]
   is causally upstream of or within cilium assembly [PMID 31513014]
14. activity of tead3a [PMID 31513014]
   is causally upstream of or within Kupffer's vesicle development [PMID 31513014]
15. activity of tead3a [PMID 31513014]
   is causally upstream of or within cilium assembly [PMID 31513014]
16. activity of vgll4b [PMID 31513014]
   is causally upstream of or within Kupffer's vesicle development [PMID 31513014]
17. activity of vgll4b [PMID 31513014]
   is causally upstream of or within cilium assembly [PMID 31513014]
18. activity of vgll4l [PMID 31513014]
   is causally upstream of or within Kupffer's vesicle development [PMID 31513014]
19. activity of vgll4l [PMID 31513014]
   is causally upstream of or within cilium assembly [PMID 31513014]
20. activity of dnmt3bb.1 [PMID 31513014]
   is causally upstream of or within Kupffer's vesicle development [PMID 31513014]
21. activity of dnmt3bb.1 [PMID 31513014]
   is causally upstream of or within cilium assembly [PMID 31513014]
22. activity of mbd3b [PMID 31513014]
   is causally upstream of or within Kupffer's vesicle development [PMID 31513014]
23. activity of mbd3b [PMID 31513014]
   is causally upstream of or within cilium assembly [PMID 31513014]
24. activity of yap1 [PMID 31513014]
   is causally upstream of or within Kupffer's vesicle development [PMID 31513014]
25. activity of yap1 [PMID 31513014]
   is causally upstream of or within cilium assembly [PMID 31513014]
26. activity of wwtr1 [PMID 31513014]
   is causally upstream of or within Kupffer's vesicle development [PMID 31513014]
27. activity of wwtr1 [PMID 31513014]
   is causally upstream of or within cilium assembly [PMID 31513014]
Other statements:
- determination of heart left/right asymmetry
- dnmt3bb.2
- molecular_function
- tead1a
- tead3a
- vgll4b
- vgll4l
- wwtr1
- yap1

Gene products: dnmt3ba, dnmt3bb.1, dnmt3bb.2, mbd3a, mbd3b, tead1a, tead3a, vgll4b, vgll4l, wwtr1, yap1